Candidate Homo sapiens genes, from OCR of the figure and alias matching: MAS1, NOTCH4, GRIP1, FLT3, RHO, CDC42, PRKD1, MTOR, NFATC1, NFATC4, NOS3

Caption: Utilizing a combination of immunoprecipitation (IP) and tandem mass spectrometry (MS) protein identification (ID), complemented by gene expression analysis, a comprehensive Ang-(1-7) stimulated Mas1 receptor signaling pathway was generated. Signaling proteins annotated with blue lettering indicate those identified in the tandem MS analysis of the immunoprecipitation, annotated in red lettering were significantly increased during gene expression analysis, and annotated in black lettering were identified through both methods. Gray lettering indicates inferred signaling molecules.
Paper: Mechanisms of Mas1 receptor-mediated signaling in the vascular endothelium. Brian R. Hoffmann, et al. Arterioscler Thromb Vasc Biol. ;37(3):433-445. PMC5323371, Figure 3
Pathway figure: Utilizing a combination of immunoprecipitation (IP) and tandem mass spectrometry (MS) protein identification (ID), complemented by gene expression analysis, a comprehensive Ang-(1-7) stimulated Mas1 receptor signaling pathway was generated
